Curated chemical-gene interactions, Comparative Toxicogenomics Database
Organism: Sus scrofa

Effects on cell and tissue processes:
- [deoxynivalenol affects regulation of cellular metabolic process] which results in increased abundance of the compound, in Intestinal Mucosa, Cell Line (PMID 35307453)

Compound: S-(1,2-dicarboxyethyl)glutathione (MeSH C041581)
